Ecdysteroid biosynthesis: steps and enzymes across species

Class: Steroid biosynthesis. Curated in 1 organisms.

Members:
- Cytochrome P450 302a1, mitochondrial (EC 1.14.15.44), 1 protein: 2,22-dideoxyecdysone + 2 reduced [adrenodoxin] + O2 + 2 H(+) = 2-deoxyecdysone + 2 oxidized [adrenodoxin] + H2O
- Cytochrome P450 306a1 (EC 1.14.15.-), 1 protein: 2,22,25-trideoxyecdysone + 2 reduced [adrenodoxin] + O2 + 2 H(+) = 2,22-dideoxyecdysone + 2 oxidized [adrenodoxin] + H2O
- Cytochrome P450 315a1, mitochondrial (EC 1.14.15.-), 1 protein: 2-deoxyecdysone + 2 reduced [adrenodoxin] + O2 + 2 H(+) = ecdysone + 2 oxidized [adrenodoxin] + H2O; 2,22-dideoxyecdysone + 2 reduced [adrenodoxin] + O2 + 2 H(+) = 22-deoxyecdysone + 2 oxidized [adrenodoxin] + H2O
- Ecdysone 20-monooxygenase (EC 1.14.99.22), 1 protein: ecdysone + AH2 + O2 = 20-hydroxyecdysone + A + H2O
